Relations of Homo sapiens HSCB in Comparative Toxicogenomics Database, through Pathway Commons
Pathway Commons computed the links between genes from records about chemicals. Many just mean that two genes share a chemical or a treatment in the cited papers.

HSCB has its state changed by AQP7 [PMID 11972053, 32406909]; AQP9 [PMID 11972053, 19341753, 32406909]; AS3MT [PMID 28537708, 32406909]; CTSL [PMID 23968587, 32406909]; GSTO1 [PMID 16930657, 32406909]; PNP [PMID 12928150, 19248796, 32406909]; SLCO1B1 [PMID 16479312, 32406909].
HSCB is affected by 2,3,7,8-tetrachlorodibenzodioxine [PMID 21632981]; 2-methylcholine [PMID 21179406]; 3,3',5-triiodo-L-thyronine [PMID 23397585]; acrylamide [PMID 32763439]; aristolochic acid A [PMID 33212167]; arsenite(3-) [PMID 32406909]; atrazine [PMID 22378314]; benzo[a]pyrene [PMID 20106945, 21632981, 26238291]; butan-1-ol [PMID 29432896]; cisplatin [PMID 27594783]; copper(II) sulfate [PMID 19549813]; cyclosporin A [PMID 20106945]; formaldehyde [PMID 23649840]; methyl methanesulfonate [PMID 23649840]; sodium dodecyl sulfate [PMID 31734321]; sunitinib [PMID 31533062]; thapsigargin [PMID 22378314]; tunicamycin [PMID 22378314]; valproic acid [PMID 23179753, 24535564, 29154799]; vorinostat [PMID 27188386].
HSCB is in a complex with G3BP1.